MNXR97978: Ethanesulfonate transport via diffusion (extracellular to periplasm)

Reaction: ethane-1-sulfonate (MNXM7343) [side 1] = ethane-1-sulfonate (MNXM7343) [side 2]
Mass and charge balanced. Transport between compartments.

The same reaction in each source database:
- BiGG ETHSO3tex (Ethanesulfonate transport via diffusion (extracellular to periplasm)): Ethanesulfonate [periplasm] = Ethanesulfonate [extracellular]
- BiGG EX_eths_e (Ethanesulfonate exchange): Ethanesulfonate C2H5O3S [model boundary] = Ethanesulfonate C2H5O3S [extracellular]
- BiGG EX_ethso3_e (Ethanesulfonate exchange): Ethanesulfonate [model boundary] = Ethanesulfonate [extracellular]
- ModelSEED rxn08426 (ethanesulfonate transport via diffusion (extracellular to periplasm); ETHSO3tex; ethanesulfonate transport via diffusion): ethanesulfonate [inside] = ethanesulfonate [outside]
- VMH ETHSO3tex: ethanesulfonate [extracellular] => ethanesulfonate [periplasm]
